Organism: Saccharomyces cerevisiae S288C
Source: CYC2008 curated catalogue

Subunits:
ADA2
AHC1
GCN5
HFI1
NGG1

Method: Reconstituted Complex,Co-purification
References: PMID 10490601

Complex: Ada2p/Gcn5p/Ada3 transcription activator complex